Ortholog: drug/metabolite transporter, DME family
KEGG ortholog K03298
Symbol: TC.DME

Functional classification
- KEGG Orthology (KO) > Brite Hierarchies > Protein families: signaling and cellular processes > Transporters
- Transporters > Other transporters > Electrochemical potential-driven transporters

Genes in model organisms
- Bacillus subtilis subsp. subtilis 168: ywfM

Cross-references
- COG: COG0697
- TC: 2.A.7.3
